Fentiazac (JAN/USAN/INN)
KEGG drug D01975

Properties:
- Formula: C17H12ClNO2S
- Exact mass: 329.0277
- Mol weight: 329.80

Efficacy:
- Anti-inflammatory

Interactions:
- Drug interaction

Class:
- Anti-inflammatory
- DG01504  Nonsteroidal anti-inflammatory drug (NSAID)
- DG01906  Anti-inflammatory drug, acetic acid derivatives

Classification:
- Anatomical Therapeutic Chemical (ATC) classification > M MUSCULO-SKELETAL SYSTEM > M01 ANTIINFLAMMATORY AND ANTIRHEUMATIC PRODUCTS > M01A ANTIINFLAMMATORY AND ANTIRHEUMATIC PRODUCTS, NON-STEROIDS > M01AB Acetic acid derivatives and related substances > M01AB10 Fentiazac
- Anatomical Therapeutic Chemical (ATC) classification > M MUSCULO-SKELETAL SYSTEM > M02 TOPICAL PRODUCTS FOR JOINT AND MUSCULAR PAIN > M02A TOPICAL PRODUCTS FOR JOINT AND MUSCULAR PAIN > M02AA Antiinflammatory preparations, non-steroids for topical use > M02AA14 Fentiazac
- Drug groups > Anti-inflammatory > DG01504  Nonsteroidal anti-inflammatory drug (NSAID) > DG01906  Anti-inflammatory drug, acetic acid derivatives

Comment:
- ATC code: M01AB10 M02AA14

Cross-references:
- CAS: 18046-21-4
- PubChem: 7849037
- LigandBox: D01975
- J-GLOBAL: J3.145C
